Ortholog: G protein-coupled receptor 151
KEGG ortholog K08435
Symbol: GPR151

## Functional classification
  KEGG Orthology (KO) > Brite Hierarchies > Protein families: signaling and cellular processes > G protein-coupled receptors
  G protein-coupled receptors > Rhodopsin family > Others > Orphan GPCRs / unclassified GPCRs

## Genes in model organisms
  Homo sapiens (human): GPR151
  Mus musculus (house mouse): Gpr151
  Rattus norvegicus (rat): Gpr151
  Danio rerio (zebrafish): zmp:0000000801, gpr151

## References
  Berthold M et al. Cloning of a novel orphan G protein-coupled receptor (GPCR-2037): in situ hybridization reveals high mRNA expression in rat brain restricted to neurons of  the habenular complex. Brain Res Mol Brain Res 120:22-9 (2003) doi:10.1016/j.molbrainres.2003.09.013
